pmrB regulon
Pseudomonas aeruginosa PAO1, Abasy Atlas

Regulator gene: PA4777, two-component regulator system signal sensor kinase PmrB

Activated targets (1):
- pmrA (PA4776), two-component regulator system response regulator PmrA: strong evidence
